MNXR191750: isoflavonoid-7-O-beta-D-apiosylglucopyranoside glucosidase

Reaction: beta-D-apiofuranosyl-(1->6)-D-glucose (MNXM1106905) + dalpatein (MNXM17147) + H(+) (MNXM1) = dalpatein 7-O-beta-D-apiofuranosyl-(1->6)-beta-D-glucopyranoside (MNXM730857) + H2O (WATER)
Mass and charge balanced.
Compounds:
- beta-D-apiofuranosyl-(1->6)-D-glucose (MNXM1106905; metacycM:CPD-9004), C11H20O10, charge 0, SMILES OC[C@@]1(O)CO[C@@H](OC[C@H]2O[C@@H](O)[C@H](O)[C@@H](O)[C@@H]2O)[C@@H]1O
- dalpatein (MNXM17147; chebi:83856), C18H13O7, charge -1, SMILES COC1=CC2=C(C=C1C1=COC3=CC([O-])=C(OC)C=C3C1=O)OCO2
- H(+) (MNXM1; mnx:PROTON), H, charge 1, SMILES [H+]
- dalpatein 7-O-beta-D-apiofuranosyl-(1->6)-beta-D-glucopyranoside (MNXM730857; metacycM:CPD-9693), C29H32O16, charge 0, SMILES COC1=CC2=C(C=C1O[C@@H]1O[C@@H](CO[C@@H]3OC[C@](O)(CO)[C@H]3O)[C@@H](O)[C@H](O)[C@H]1O)OC=C(C1=C(OC)C=C3OCOC3=C1)C2=O
- H2O (WATER; mnx:WATER), H2O, charge 0, SMILES [H]O[H]
EC numbers: 3.2.1.-; 3.2.1.161 (beta-apiosyl-beta-glucosidase)

The same reaction in each source database:
- MetaCyc RXN-9163 (isoflavonoid-7-O-beta-D-apiosylglucopyranoside glucosidase): dalpatein 7-O-beta-D-apiofuranosyl-(1->6)-beta-D-glucopyranoside + H2O => dalpatein + beta-D-apiofuranosyl-(1->6)-D-glucose
- ModelSEED rxn25407 (RXN-9163.c; isoflavonoid-7-O-beta-D-apiosylglucopyranoside glucosidase): H2O + dalpatein 7-O-beta-D-apiofuranosyl-(1->6)-beta-D-glucopyranoside = H+ + beta-D-apiofuranosyl-(1->6)-D-glucose + 6,2'-dimethoxy-4',5'-methylenedioxyisoflavone
